Fluoxetine
Caenorhabditis elegans, Comparative Toxicogenomics Database, MeSH D005473

Fluoxetine results in increased activity of protein:
- egl-30 (PMID 15654117)

Fluoxetine affects the activity of protein:
- mod-5 (PMID 11487610)

Fluoxetine binds to protein:
- ser-7 (PMID 20739712)

Interactions in context:
- GLR-1 protein results in increased susceptibility to Fluoxetine (PMID 20739712)
- MOD-5 protein results in increased susceptibility to Fluoxetine (PMID 11487610)
- NDG-4 protein results in increased susceptibility to Fluoxetine (PMID 10488330)
- NRF-6 protein results in increased susceptibility to Fluoxetine (PMID 10488330, 16118202)
- SER-5 protein results in decreased susceptibility to Fluoxetine (PMID 20739712)
- SER-7 protein results in increased susceptibility to Fluoxetine (PMID 20739712)

Effects on cell and tissue processes:
- ASM-1 protein affects the reaction [Fluoxetine results in increased oviposition] (PMID 23770692)
- Fluoxetine results in increased oviposition (PMID 23770692)
